Possible Homo sapiens genes, matched automatically to the figure's text: TGFBR1, SMAD2, SMAD3, SMAD4, MST1, CTNNB1, APC, GFAP, MSC

Caption: Intermediate filaments cross talk with different signaling pathways. A, The Notch signaling pathway is activated when a Notch ligand on a contacting cell binds to the Notch receptor. This initiates trans‐endocytosis of the ligand‐receptor complex and generates a pulling force, leading to proteolytic processing of the Notch receptor and release of the Notch intracellular domain (NICD). NICD translocates to the nucleus and interacts with the transcriptional regulator CSL (CBF‐1, Suppressor of Hairless, Lag1) activating transcription of target genes. B, Wnt signaling is activated as soluble Wnt molecules bind to the Frizzled and LRP receptors. Frizzled recruits Dishevelled and inhibits the formation of degradation complex consisting of GSK‐3β, CK1, APC, and Axin, allowing β‐Catenin to translocate to the nucleus and bind TCF/LEF initiating transcription of target genes. In the absence of a Wnt signal, GSK‐3β, CK1, APC, and Axin forms a degradation complex that phosphorylates β‐Catenin. This phosphorylation targets β‐Catenin for ubiquitination and proteasomal degradation. C, TGFβ initiates assembly of a tetrameric receptor complex (two copies of both TGFβRI and TGFβRII) at the cell membrane, followed by receptor phosphorylation and activation of the receptor kinase domain. Thereby the TGFβ receptor complex further phosphorylates Smad proteins, which subsequently form dimers and recruit Smad4. The formed Smad complex is transferred into the nucleus to control the transcription of target genes. D, The Hippo signaling pathway is made up of a kinase cascade where MST1/2 kinases (denoted Hippo in Drosophila melanogaster) and SAV1 form a complex to phosphorylate and activate LATS. LATS forms a complex with MOB1 to further phosphorylate and inhibit the function of the transcriptional activator YAP/TAZ (eg, through degradation or interaction with other proteins such as 14‐3‐3). Non‐phosphorylated YAP/TAZ enters the nucleus and binds TEAD transcription factors initiating expression of target genes. E, Overview of the interaction between signaling pathways and intermediate filaments (IFs) during different developmental processes
Paper: From structural resilience to cell specification — Intermediate filaments as regulators of cell fate. Marika Sjöqvist, et al. FASEB J. 2021 Jan;35(1):e21182. PMC7839487, F1
Pathway figure: Intermediate filaments cross talk with different signaling pathways
